Responses of HIFs to hypoxia or hyperoxia
Interplay of hypoxia-inducible factors and oxygen therapy in cardiovascular medicine. Yafen Liang, et al. Nat Rev Cardiol. ;20(11):723-737. PMC11014460, F1

Under normoxic conditions, hydroxylation at two proline residues by prolyl hydroxylases (PHDs) promotes the association between hypoxia-inducible factor-α (HIFα) and the von Hippel–Lindau (VHL) gene product, leading to HIFα destruction via the ubiquitin–proteasome pathway,,. During hypoxia, this process is suppressed due to the lack of oxygen as a substrate for PHDs, allowing the HIFα subunit to escape proteolysis. After stabilization, HIFα dimerizes with HIF1β, and the heterodimer translocates to the nucleus to activate the transcription of target genes that contain hypoxia response elements (HREs) in their promoter. These target genes control essential physiological functions such as hypoxia adaptation, cell metabolism, inflammation, apoptosis and angiogenesis. Importantly, gene repression by HIFs frequently occurs as an indirect response that involves the transcriptional induction of HIF-dependent microRNAs (miRNAs) and the subsequent repression of target gene expression–. Furthermore, miRNAs have also been shown to participate in a feedforward pathway via an increase in HIF responses through PHD1 repression to provide organ protection during ischaemia–reperfusion injury. HIF stabilization by HIF–PHD inhibitors (such as daprodustat, dimethyloxalylglycine, roxadustat and vadadustat) might be a potential therapeutic approach for acute cardiovascular disease,. In addition, HIF activity is also regulated by hydroxylation of a single conserved asparaginyl residue at the C-terminal transactivation domain by the oxygen-dependent asparaginyl hydroxylase factor inhibiting HIF1 (FIH1). During hyperoxia, high oxygen levels prevent the hypoxic inhibition of PHDs during conditions such as inflammation, ischaemia or metabolic imbalance. Attenuated HIF stabilization can dampen adaptive responses, such as angiogenic responses, or cardioprotection by adenosine generation and signalling (for example, through decreased adenosine A2A receptor signalling). As such, hyperoxia is associated with attenuated adenosine production and signalling, abolished preconditioning of the heart, suppression of adaptive metabolic responses, and reduced capacity of HIFs to dampen inflammation. Of note, given that HIF–PHD inhibitors will still be functional in stabilizing HIFs, even during hyperoxia, HIF activators can be considered as a cardioprotective strategy that works independently of the level of oxygen therapy that a patient receives. DMOG, dimethyloxalylglycine; OH, hydroxylation; Ub, ubiquitination; VEGF, vascular endothelial growth factor.

Candidate Homo sapiens genes, from OCR of the figure and alias matching: VHL, EPO, PGK1
